MRPL32 (SGD:S000000596)
GO-CAM causal activity model. Organism: Saccharomyces cerevisiae S288C.

Annotated activities:
- MRPL32 acts in mitochondrial translation [PMID 2060626]
- MRPL32 has structural constituent of ribosome [PMID 2060626]
- MRPL32 has zinc ion binding [PMID 30358795]
Other statements:
- MRPL32 (located in mitochondrion) [PMID 24769239]
- MRPL32 (part of mitochondrial large ribosomal subunit) [PMID 2060626]